Organism: Homo sapiens

Regulation collected from pathway and interaction resources:
1. Binding partners, no direction known: [this gene product] [DIP, HINT, HPRD; PMID 18364395, 11601972, 26302421]

Intercellular roles and location: extracellular, ligand, secreted

Target: XCL1
Identifier: P47992
Protein name: Lymphotactin